# The Mitochondrial Cholesterol/Porphyrin/5-aminolevulinic acid Uptake Translocator Protein (TSPO) Family (TC 9.A.24)

Transporter Classification Database family. Class 9: Incompletely Characterized Transport Systems; subclass 9.A: Recognized transporters of unknown biochemical mechanism.

The central channel Tom40 of the preprotein translocase of the outer mitochondrial membrane (TOM of the OMM) complex is thought to be responsible for the import of virtually all preproteins synthesized outside the mitochondria. Otera et al. (2007) analyzed the topogenesis of the peripheral benzodiazepine receptor (PBR), which integrates into the mitochondrial outer membrane (MOM) through five hydrophobic TMSs and functions in cholesterol and porphyrin import into the inner membrane. Analyses of in vitro and in vivo import into TOM component-depleted mitochondria revealed that PBR import (1) depends on the import receptor Tom70 but requires neither the Tom20 nor Tom22 import receptors, nor the import channel Tom40, (2) shares the post-Tom70 pathway with C-tail-anchored proteins, and (3) requires factors in the mitochondrial intermembrane space. Furthermore, membrane integration of mitofusins and mitochondrial ubiquitin ligase, MOM proteins with two and four TMSs, respectively, proceeds through the same initial pathway (Otera et al., 2007). TSPO, a 5 TMS protein localized to the outer mitochondria membrane, is a high affinity cholesterol-binding protein (Georges et al. 2021). TSPO ligands modulate neuroplasticity and elicit antidepressant and anxiolytic therapeutic effects in animals and humans (Rupprecht et al. 2022). TSPO ligands are promising candidates for post-ischaemic recovery, exerting neuroprotection, in contrast to midazolam, without detrimental effects on synaptic plasticity (Puig-Bosch et al. 2023). TSPO transmembrane transport-mediated paeonol mitochondrial antioxidant on dexamethasone-induced mitochondrial abnormalities, oxidative stress damage, and apoptosis has been documented (Yang et al. 2025).

TSPO or PBR is an 18 kDa high affinity cholesterol, porphyrin uptake and drug-binding protein. Although TSPO is found in many tissue types, it is expressed at the highest levels under normal conditions in tissues that synthesize steroids (Batarseh and Papadopoulos, 2010). TSPO, the 3-d structure of which is known (PDB# 2MGY) has been associated with cholesterol import into mitochondria, a key function in steroidogenesis, and directly or indirectly with multiple other cellular functions including apoptosis, cell proliferation, differentiation, anion transport, porphyrin transport, heme synthesis, and regulation of mitochondrial function (Jaremko et al. 2014). Aberrant expression of TSPO has been linked to multiple diseases, including cancer, brain injury, neurodegeneration, Parkinson''s and Alheimer''s diseases, and ischemia-reperfusion injury. It forms a large complex that includes VDAC-1, TSPO-associated protein-7 (PAP7; ACBD3), a protein kinase regulatory subunit, PKAR1A, and the StAR regluatory protein (Miller 2013). TSPO is conformationally flexible (Jaremko et al. 2015). More recent studies have led to the conclusion that TSPO2 transports 5-aminolevulinic acid (see 9.A.24.1.17) (Manceau et al. 2020). The interplay of cholesterol and ligand binding in human TSPO (TC# 9.A.24.1.1) has been studied using classical molecular dynamics simulations (Lai et al. 2021).

Neurosteroids are able to rapidly control the excitability of the central nervous system, acting as regulators of type A receptors for GABA. Neurosteroid level alterations occur in psychiatric disorders, including anxiety disorders. Investigators have manipulated neurosteroidogenesis in an effort to correct neuronal excitation and inhibition imbalances, which may lie at the root of neuropsychiatric conditions. A promising target for therapy of anxiety disorders is the Translocator Protein (TSPO). TSPO is expressed predominantly in steroid-synthesizing tissues and is localized to contact sites between the outer and inner mitochondrial membranes. It may mediate the rate-limiting step of neurosteroidogenesis. Brain concentrations of neurosteroids can be affected by selective TSPO activation. Indeed, TSPO drug ligands are able to stimulate primary neurosteroid formation that enhances GABAA receptor activity, pregnenolone and allopregnenalone, in both in vitro steroidogenic cells and in vivo animal models. A spectrum of TSPO ligands has been shown to exert anxiolytic actions when administered in rodents. The selective TSPO ligand, XBD173 (AC-5216, Emapunil), exerts anxiolytic effects not only in animal models, but also in humans. (Costa et al., 2012) reviewed the literature regarding the central nervous system biology of TSPO.

The TSPO (18 kDa translocator protein) is involved in cholesterol transport in organs that synthesize steroids and bile salts. Different natural and synthetic high-affinity TSPO ligands have been characterized through their ability to stimulate cholesterol transport, but they also stimulate other physiological processes including cell proliferation, apoptosis and calcium-dependent transepithelial ion secretion. TSPO is present in enterocyte mitochondria but not rat intestinal goblet cells (Ostuni et al. 2009). Enterocyte cytoplasm also contains the endogenous TSPO ligand, polypeptide DBI (diazepam-binding inhibitor). Whereas intestinal TSPO had high affinity for the synthetic ligand PK 11195, the pharmacological profile of TSPO in the duodenum was distinct from that in the jejunum and ileum. Specifically, benzodiazepine Ro5-4864 and protoporphyrin IX showed 5-13-fold lower affinity for duodenal TSPO. PK 11195 stimulated calcium-dependent chloride secretion in the duodenum and calcium-dependent chloride absorption in the ileum, but did not affect jejunum ion transport. Thus, the functional differences in subpopulations of TSPO in different regions of the intestine could be related to the structural organization of mitochondrial protein complexes that mediate the ability of TSPO to modulate either chloride secretion or absorption in the duodenum and ileum, respectively.

A 5 TMS bacterial homologue called the tryptophan-rich sensory protein of Rhodobacter spheroides binds retinoic acid, cucumin and an inhibitor of Bcl-2 actioin called gossypol (Li et al. 2013). It appears to function in porphyrin degredation in a light- and oxygen-dependent process (Ginter et al. 2013). The protein and its function(s) have been reviewed. TSPO is believed to be involved either directly or indirectly in numerous biological functions, including mitochondrial cholesterol transport and steroid hormone biosynthesis, porphyrin transport and heme synthesis, apoptosis, cell proliferation, and anion transport. Localized to the outer mitochondrial membrane of steroidogenic cells, TSPO has been shown to associate with cytosolic and mitochondrial proteins as part of a large multiprotein complex involved in mitochondrial cholesterol transport, the rate-limiting step in steroidogenesis. It has been concluded that TSPO is a unique mitochondrial pharmacological target for diseases that involve increased mitochondrial activity, including steroidogenesis, but the specific function is not clear (Papadopoulos et al. 2017). However, TSPO has been shown to interact with other cellular proteins: VDAC, 30 kDa adenine nucleotide translocase (ANT), cyclophilin D, hexokinase, creatinine kinase, diazepam binding inhibitor (DBI), phosphate carrier and Bcl-2 family proteins (Kołodziejczyk 2015).

TSPO functions in cholesterol import, mitochondrial metabolism, apoptosis, cell proliferation, Ca2+ signaling, oxidative stress, and inflammation. TSPO forms a complex with VDAC, a protein that mediates the flux of ions, including Ca2+, nucleotides, and metabolites across the OMM, and it controls metabolism and apoptosis while interacting with many proteins. Both TSPO and VDAC are over-expressed in brains from Alzheimer's disease patients. TSPO-interacting ligands have been considered as a potential basis for drug development (Shoshan-Barmatz et al. 2019). The Translocator Protein of 18 kDa (TSPO) has an alternative binding site for the benzodiazepine diazepam. It is an evolutionary well-conserved and tryptophan-rich 169-amino acids protein with five alpha helical transmembrane domains stretching the outer mitochondrial membrane, with the carboxyl-terminus in the cytosol and a short amino-terminus in the intermembrane space of mitochondrion. Together with the voltage-dependent anion channel (VDAC) and the adenine nucleotide translocase (ANT), it forms the mitochondrial permeability transition pore (MPTP). TSPO expression is ubiquitary, with higher levels in steroid producing tissues; in the central nervous system, it is mainly expressed in glial cells and neurons. TSPO is implicated in a variety of fundamental cellular processes including steroidogenesis, heme biosynthesis, mitochondrial respiration, mitochondrial membrane potential, cell proliferation and differentiation, cell life/death balance, and oxidative stress. Altered TSPO expression has been found in some pathological conditions. In particular, high TSPO expression levels have been documented in cancer, neuroinflammation, and brain injury. Conversely, low TSPO expression levels have been evidenced in anxiety disorders. Therefore, TSPO is not only an interesting drug target for therapeutic purpose (anticonvulsant, anxiolytic, etc.), but also a valid diagnostic marker of related-diseases detectable by fluorescent or radiolabeled ligands. Barresi et al. 2020 have presented an update of previous reviews dealing with the medicinal chemistry of TSPO and highlighted the most outstanding advances in the development of TSPO ligands as potential therapeutic or diagnostic tools. Compounds enhancing GABAergic neurotransmission such as neurosteroids and TSPO ligands, which also may exert anti-inflammatory properties in concert with immunomodulators such as C1q may open new avenues for the treatment of psychiatric disorders (Rupprecht et al. 2021). Together with the voltage-dependent anion channel (VDAC) and the adenine nucleotide translocase (ANT), it forms the mitochondrial permeability transition pore (MPTP) (Rupprecht et al. 2021).

TSPO is phylogenetically widespread from archaea and bacteria to insects, vertebrates, plants, and fungi. TSPO's primary amino acid sequence is only modestly conserved between diverse species, although its five transmembrane helical structure appears mainly conserved (Hiser et al. 2021). Its cellular location and orientation in membranes have been reported to vary between species and tissues, with implications for potential diverse binding partners and function. Most TSPO functions relate to stress-induced changes in metabolism; it could be a receptor, a sensor, a transporter, or a translocator or more than one of these. TSPO may act indirectly by association with various protein binding partners or with endogenous or exogenous ligands. Hiser et al. 2021 review proteins that have commonly been invoked as TSPO binding partners. Possibly TSPO was originally a bacterial receptor/stress sensor associated with porphyrin binding as its most ancestral function and that it later developed additional stress-related roles in eukaryotes as its ability to bind new partners evolved. Mitochondrial interaction between TSPO and STAR promotes cholesterol and deleterious sterol mitochondrial accumulation during myocardial ischemia-reperfusion (Bréhat et al. 2024). This interaction regulates mitochondrial homeostasis and plays a key role during mitochondrial injury. Soyasapogenol C is a liver X receptor α agonist that mitigates cholesterol accumulation in diabetic kidney disease (Zhang et al. 2025).